Organism: Finegoldia magna (strain ATCC 29328 / DSM 20472 / WAL 2508) (Peptostreptococcus magnus)

Sub-pathway: glycine from L-serine
Step 1 of 1: Serine hydroxymethyltransferase, gene glyA (FMG_0855), UniProt B0S1N3, EC 2.1.2.1
  (6R)-5,10-methylene-5,6,7,8-tetrahydrofolate + glycine + H2O = (6S)-5,6,7,8-tetrahydrofolate + L-serine [RHEA:15481]
  Cofactors: pyridoxal 5'-phosphate
  Location: Cytoplasm
  Function: Catalyzes the reversible interconversion of serine and glycine with tetrahydrofolate (THF) serving as the one-carbon carrier. This reaction serves as the major source of one-carbon groups required for the biosynthesis of purines, thymidylate, methionine, and other important biomolecules. Also exhibits THF-independent aldolase activity toward beta-hydroxyamino acids, producing glycine and aldehydes, via a retro-aldol mechanism.
  Evidence for the pathway: by sequence model

Pathway: glycine biosynthesis (amino-acid biosynthesis) in Finegoldia magna (strain ATCC 29328 / DSM 20472 / WAL 2508) (Peptostreptococcus magnus).
